Organism: Salmonella gallinarum (strain 287/91 / NCTC 13346)

Sub-pathway: L-isoleucine from 2-oxobutanoate
Step 2 of 4: Ketol-acid reductoisomerase (NADP(+)), gene ilvC (SG3533), UniProt B5RFS8, EC 1.1.1.86
  (2R)-2,3-dihydroxy-3-methylbutanoate + NADP(+) = (2S)-2-acetolactate + NADPH + H(+) [RHEA:22068]
  (2R,3R)-2,3-dihydroxy-3-methylpentanoate + NADP(+) = (S)-2-ethyl-2-hydroxy-3-oxobutanoate + NADPH + H(+) [RHEA:13493]
  Cofactors: Mg(2+)
  Evidence for the pathway: by sequence model
Step 3 of 4: Dihydroxy-acid dehydratase, gene ilvD (SG3538), UniProt B5RFT3, EC 4.2.1.9
  (2R)-2,3-dihydroxy-3-methylbutanoate => 3-methyl-2-oxobutanoate + H2O [RHEA:24809]
  (2R,3R)-2,3-dihydroxy-3-methylpentanoate => (S)-3-methyl-2-oxopentanoate + H2O [RHEA:27694]
  Cofactors: [2Fe-2S] cluster, Mg(2+)
  Evidence for the pathway: by sequence model

Pathway: L-isoleucine biosynthesis (amino-acid biosynthesis) in Salmonella gallinarum (strain 287/91 / NCTC 13346).
